TLR7 (toll-like receptor 7)
Signalling relations curated in SPIKE. Organism: Homo sapiens.

- Downstream: TLR7 activates (+) MYD88. Extracted automatically from Kegg XML filespath:hsa04620 [Kawai 2006, PMID 16410796]